Caption: Circulating concentrations of ammonia (NH3) are shown with multiorgan involvement in the production of NH3, ultimately resulting in NH3 crossing the blood–brain barrier, contributing to astrocyte swelling and hepatic encephalopathy, as decreased urea cycle capability and reduced liver glutamine synthetase activity is present in cirrhosis. The alternative pathway is also shown at the top, where NH3 binds with glutamate (GLU) forming glutamine (GLN) after enzymatic processing using glutamine synthetase (GS). Both ornithine phenylacetate (OP) and glycerol phenylbutyrate (GPB) are ammonia-lowering medications; they combine GLN and phenylacetate (PAA) to form phenylacetylglutamine (PAGN), which is excreted in the urine. AST-120 is a carbon microsphere adsorbent that binds NH3 in the gut, thus lowering circulating ammonia levels. Polyethylene glycol (PEG) is a cathartic, which causes rapid clearance of gut bacterial synthesizing ammonia to be excreted into the feces. About one-quarter of urea-derived byproducts from the urea cycle is shunted to the colon (not shown; remaining three-fourths of urea excreted in the kidneys), where urease-producing bacterial organisms produce ammonia that enters the portal circulation. Skeletal muscle also contributes to the regulation of NH3 as depicted. Not shown in the figure is the presence of GS and glutaminase in each organ, contributing to NH3 homeostasis. Adapted from publication by Thieme publications.Abbreviation: PBA, Phenylbutyric acid.
Paper: Hepatic Encephalopathy: An Update on the Pathophysiology and Therapeutic Options. Saleh Elwir, et al. J Clin Transl Hepatol. 2017 Jun 28;5(2):142-151. PMC5472935, F1
Pathway figure: Multiorgan ammonia pathways with specific ammonia-lowering medications used in cirrhosis
